A KEGG ortholog group

## Reactions catalysed
* Tamoxifen + Oxygen + NADPH + H+ <=> Tamoxifen N-oxide + NADP+ + H2O (R08266)
* Hypotaurine + NADPH + H+ + Oxygen <=> Taurine + NADP+ + H2O (R12959)

## Pathways
* Taurine and hypotaurine metabolism (map00430)
* Drug metabolism - cytochrome P450 (map00982)
* Metabolic pathways (map01100)

## Diseases
* Trimethylaminuria (H01234)

## Functional classification
* Enzymes > 1. Oxidoreductases > 1.14  Acting on paired donors, with incorporation or reduction of molecular oxygen > 1.14.13  With NADH or NADPH as one donor, and incorporation of one atom of oxygen into the other donor > 1.14.13.8  flavin-containing monooxygenase

This ortholog is dimethylaniline monooxygenase (N-oxide forming) / hypotaurine monooxygenase.
KEGG ortholog K00485
Symbol: FMO
EC: 1.14.13.8, 1.8.1.-

## Genes in model organisms
* Homo sapiens (human): 101060372, FMO1, FMO2, FMO3, FMO4, FMO5
* Mus musculus (house mouse): Fmo1, Fmo3, Fmo5, Fmo4, Fmo6, Fmo13, Gm4847, Fmo9, Fmo2
* Caenorhabditis elegans (nematode): fmo-4, fmo-5, fmo-1, fmo-2, fmo-3
* Arabidopsis thaliana (thale cress): FMO1, AT5G45180
* Rattus norvegicus (rat): Fmo2, Fmo4, Fmo5, Fmo1, Fmo13, Fmo6, Fmol, Fmo9, Fmo3
* Danio rerio (zebrafish): si:dkey-239i20.2, si:dkey-239i20.4, fmo5
* Oryza sativa japonica (Japanese rice): 107275877, 4335203, 4340424, 4347775, 4347776, 4347777, 9267722

## Cross-references
* GO: 0004499

## References
* Dolphin CT et al. Structural organization of the human flavin-containing monooxygenase 3 gene (FMO3), the favored candidate for fish-odor syndrome, determined directly from genomic DNA. Genomics 46:260-7 (1997) PMID:9417913 [EC:1.14.13.148]
* Veeravalli S et al. Flavin-Containing Monooxygenase 1 Catalyzes the Production of Taurine from Hypotaurine. Drug Metab Dispos 48:378-385 (2020) doi:10.1124/dmd.119.089995
